# POLR2H
Organism: Homo sapiens
Identifier: P52434
Protein name: DNA-directed RNA polymerases I, II, and III subunit RPABC3

Regulation collected from pathway and interaction resources:
1. Signalling regulators without a cited paper, each activates POLR2H: CCNT1, CCNT2, CDK9, ERCC2, ERCC3, GTF2H1, GTF2H3, GTF2H4, NFIA, NFIB, NFIC, NFIX, SSB [Wang]
2. STAT3 (Signal transducer and activator of transcription 3) induces transcription of POLR2H [Pavlidis2021; PMID 22108192]
3. Binding partners, no direction known: MED19 [HINT, SPIKE; PMID 15175163, 21729782, 17145710]; MED26 [HINT, SPIKE; PMID 15175163, 21729782, 17145710]; NFKBIB [CancerCellMap, HPRD, NetPath, SPIKE, Wang; PMID 14743216, 17145710]; POLR2A [HINT, HPRD, Wang; PMID 19240132, 27193682, 30190596, 30349055, 31110295, 33707221, 33767390, 35271311, 9201987]; POLR2B [HINT, HPRD, Wang; PMID 27193682, 30190596, 33767390, 35271311, 9201987]; POLR2C [HINT, HPRD, Wang; PMID 18562274, 27193682, 30190596, 31110295, 33707221, 33767390, 35271311, 9201987]; POLR2D [HINT, HPRD, Wang; PMID 10567706, 35271311]; POLR2E [HINT, HPRD, Wang; PMID 33558764, 35271311, 9201987]; POLR2F [HINT, Wang; PMID 26496610, 33961781, 35271311]; POLR2G [HINT, HPRD, Wang; PMID 26496610, 33961781, 35271311, 9201987]; POLR2I [HPRD, Wang; PMID 10567706]; POLR2J [HINT, Wang; PMID 27193682, 30190596, 31110295, 33707221, 33767390, 33961781, 35271311]; POLR2K [HINT, HPRD, Wang; PMID 35271311, 9201987]; POLR2L [HINT, HPRD, Wang; PMID 33961781, 35271311, 9201987]; POLR3A [HINT, Wang; PMID 33335104, 33558764, 33558766, 33674783, 34675218, 35271311, 37165065]; POLR3B [HINT, Wang; PMID 33335104, 33558764, 33558766, 33674783, 34675218, 35271311, 37165065]; POLR3E [HINT, Wang; PMID 26496610, 35271311]; POLR3H [HINT, Wang; PMID 33961781, 35271311]

Intercellular roles and location: intracellular
NetPath pathways: Tumor necrosis factor (TNF) alpha